23S rRNA (uracil-5-)-methyltransferase rumB (rumB, b0859, UniProt P75817); also called 23S rRNA(M-5-U747)-methyltransferase

Organism: Escherichia coli K-12 MG1655
EC: 2.1.1.189
General function: Translation, ribosomal structure and biogenesis
Specific function: Catalyzes the formation of 5-methyl-uridine at position 747 (M-5-U747) in 23S rRNA

Metabolites
S-Adenosylhomocysteine

Gene Ontology
Function: catalytic activity; methyltransferase activity; RNA methyltransferase activity; rRNA (uridine) methyltransferase activity; rRNA methyltransferase activity; transferase activity; transferase activity, transferring one-carbon groups
Process: cellular macromolecule metabolic process; macromolecule metabolic process; metabolic process; RNA metabolic process; RNA processing

References
PMID 9278503, PMID 16738553, PMID 12907714, PMID 8905232